1,2-dichloroethane degradation in Xanthobacter autotrophicus

Class: Xenobiotic degradation

Sub-pathway: glycolate from 1,2-dichloroethane
Step 1 of 4: Haloalkane dehalogenase, gene dhlA, UniProt P22643, EC 3.8.1.5
  1-haloalkane + H2O = a halide anion + a primary alcohol + H(+) [RHEA:19081]
  1,2-dichloroethane + H2O = 2-chloroethanol + chloride + H(+) [RHEA:25185]
  Regulation: Inhibited by thiol reagents such as p-chloromercuribenzoate and iodoacetamide.
